Automatic matches of the figure's words to Homo sapiens gene names (unchecked): GGCT, GPI, GAPDH, PHGDH, GSS, G6PD, GCLC

Caption: Response of the glycolysis/ gluconeogenesis and glutathione metabolism pathway to drought stress. The orange and blue colors indicate up- and downregulated gene expression, while red and gray colors indicate up- and downregulated metabolite accumulation
Paper: Induction of glutathione and flavonoid biosynthesis activates antioxidant enzymes to enhance drought tolerance in rice. Biru Alemu Chali, et al. BMC Plant Biol. 2026;26(NA). PMC13085399, F7
Pathway figure: Response of the glycolysis/ gluconeogenesis and glutathione metabolism pathway to drought stress
